Automatic matches of the figure's words to Homo sapiens gene names (unchecked): AHSG, HRG, IGHM, CANX, CFH, ORM2, SERPINA7, APOA2, APOA1, HBB, C1QC, FCGR1A, HOXD3, TF, DCN, IFNG, KRT10, SERPING1, LAP3, THBS1, C1QB, AEBP1, AGT, OGN, ITIH1, PTX3, BCL2, ADAP1, CFHR5, FBLN1, PPIA, C8A, OSTN, GPX3, IGHG1, SMARCA4
Automatic matches of the figure's words to Mus musculus gene names (unchecked): Ahsg, Hrg, Ighm, Canx, Cfh, Orm2, Serpina7, Apoa2, Apoa1, Hbb, C1qc, Hoxd3, Dcn, Ifng, Krt10, Serping1, Lap3, Thbs1, C1qb, Ad, Aebp1, Agt, Ogn, Itih1, Ptx3, Bcl2, Adap1, Scd3, Fbln1, Ppia, C8a, Ostn, Gpx3, Ighg1, Smarca4

Caption: Top protein networks identified from Ingenuity Pathway Core network analysis (IPA) of proteins (in yellow) in a) calcified and b) non-calcified microdomains. The solid lines represent direct connection while the dashed lines represent indirect interaction. a) Network (Score: 30). IPA identified 14 proteins from the calcified region in pathways involving organismal injury and inflammatory response. b) Network (Score: 52): IPA identified 22 proteins from the non-calcified region in pathways involving free radical scavenging and small molecule biochemistry
Paper: Lipid mass spectrometry imaging and proteomic analysis of severe aortic stenosis. Jihyeon Lim, et al. J Mol Histol. ;51(5):559-571. PMC7672660, F5
Pathway figure: Lipid mass spectrometry imaging and proteomic analysis of severe aortic stenosis
